EC 2.4.1.10 in Bacillus subtilis
Subsystem of Immanuel2024 - Bacillus subtilis Levan Biosynthesis (BioModels MODEL2504110001), a genome-scale metabolic model of Bacillus subtilis. It holds 1 reaction and 1 gene.

- Sucrose <-> D_Glucose + Levan in the extracellular. Levansucrase(EC 3.1.1.40), encoded by sacB.